Citrate cycle (TCA cycle) in Yarrowia lipolytica CLIB122
Subsystem of OptFlux repository model iYali4, a genome-scale metabolic model of Yarrowia lipolytica CLIB122. It holds 17 reactions and 23 genes.

1. citrate to cis-aconitate(3-) (302), EC 4.2.1.4
   citrate_C6H8O7 ⇌ H2O_H2O + cis-aconitate_C6H6O6  (mitochondrion)
   Genes: YALI0D09361g or YALI0E14949g

2. fumarase (451), EC 4.2.1.2
   H2O_H2O + fumarate_C4H4O4 ⇌ (S)-malate_C4H6O5  (mitochondrion)
   Genes: YALI0C06776g

3. spontaneous cis-aconitate(3-) to trans-aconitate (1008), EC 5.3.3.7
   cis-aconitate_C6H6O6 ⇌ trans-aconitate  (mitochondrion)

4. citrate to cis-aconitate(3-), cytoplasmic (303), EC 4.2.1.4
   citrate_C6H8O7 ⇌ H2O_H2O + cis-aconitate_C6H6O6  (cytoplasm)
   Genes: YALI0D09361g

5. fumarase, cytoplasmic (452), EC 4.2.1.2
   H2O_H2O + fumarate_C4H4O4 ⇌ (S)-malate_C4H6O5  (cytoplasm)
   Genes: YALI0C06776g

6. spontaneous cis-aconitate(3-) to trans-aconitate (1009), EC 5.3.3.7
   cis-aconitate_C6H6O6 ⇌ trans-aconitate  (cytoplasm)

7. isocitrate dehydrogenase (NAD+) (658), EC 1.1.1.41
   NAD_C21H27N7O14P2 + isocitrate_C6H8O7 ⇌ H+_p+1 + NADH_C21H29N7O14P2 + carbon dioxide_CO2 + 2-oxoglutarate_C5H6O5  (mitochondrion)
   Genes: YALI0E05137g and YALI0D06303g

8. oxoglutarate dehydrogenase (lipoamide) (832), EC 1.2.4.2
   H+_p+1 + 2-oxoglutarate_C5H6O5 + lipoamide_C8H15NOS2 → carbon dioxide_CO2 + S(8)-succinyldihydrolipoamide_C12H21NO4S2  (mitochondrion)
   Genes: YALI0E33517g and YALI0E16929g and YALI0D20768g

9. isocitrate dehydrogenase (2131), EC 1.1.1.42
   NADP(+)_C21H28N7O17P3 + isocitrate_C6H8O7 ⇌ carbon dioxide_CO2 + NADPH_C21H30N7O17P3 + 2-oxoglutarate_C5H6O5  (mitochondrion)
   Genes: YALI0F04095g

10. oxoglutarate dehydrogenase (dihydrolipoamide S-succinyltransferase) (831), EC 2.3.1.61
   coenzyme A_C21H36N7O16P3S + S(8)-succinyldihydrolipoamide_C12H21NO4S2 → succinyl-CoA_C25H40N7O19P3S + dihydrolipoamide_C8H17NOS2  (mitochondrion)
   Genes: YALI0E33517g and YALI0E16929g and YALI0D20768g

11. succinate-CoA ligase (ADP-forming) (1022), EC 6.2.1.5
   phosphate_H3O4P + succinyl-CoA_C25H40N7O19P3S + ADP_C10H15N5O10P2 → ATP_C10H16N5O13P3 + coenzyme A_C21H36N7O16P3S + succinate_C4H6O4  (mitochondrion)
   Genes: YALI0D04741g and YALI0E24013g

12. pyruvate dehydrogenase (961), EC 1.2.4.1
   pyruvate_C3H4O3 + NAD_C21H27N7O14P2 + coenzyme A_C21H36N7O16P3S → H+_p+1 + NADH_C21H29N7O14P2 + carbon dioxide_CO2 + acetyl-CoA_C23H38N7O17P3S  (mitochondrion)
   Genes: YALI0E27005g and YALI0F20702g and YALI0D20768g and YALI0B09845g and YALI0D23683g

13. succinate dehydrogenase (ubiquinone-6) (1021), EC 1.3.5.1
   ubiquinone-6_C39H58O4 + succinate_C4H6O4 ⇌ ubiquinol-6_C39H60O4 + fumarate_C4H4O4  (mitochondrion)
   Genes: YALI0A14784g and YALI0D11374g and YALI0E29667g and YALI0D23397g

14. isocitrate dehydrogenase (NADP) (659), EC 1.1.1.42
   NADP(+)_C21H28N7O17P3 + isocitrate_C6H8O7 ⇌ NADPH_C21H30N7O17P3 + 2-oxoglutarate_C5H6O5 + carbon dioxide_CO2  (cytoplasm)
   Genes: YALI0F04095g

15. isocitrate dehydrogenase (NADP+), peroxisomal (661), EC 1.1.1.42
   isocitrate_C6H8O7 + NADP(+)_C21H28N7O17P3 ⇌ 2-oxoglutarate_C5H6O5 + carbon dioxide_CO2 + NADPH_C21H30N7O17P3  (peroxisome)
   Genes: YALI0F04095g

16. pyruvate carboxylase (958), EC 6.4.1.1
   pyruvate_C3H4O3 + ATP_C10H16N5O13P3 + bicarbonate_CHO3 → H+_p+1 + phosphate_H3O4P + ADP_C10H15N5O10P2 + oxaloacetate_C4H4O5  (cytoplasm)
   Genes: YALI0C24101g or YALI0E07271g

17. ATP-citrate lyase (iNL2008), EC 2.3.3.8
   coenzyme A_C21H36N7O16P3S + ATP_C10H16N5O13P3 + citrate_C6H8O7 → phosphate_H3O4P + acetyl-CoA_C23H38N7O17P3S + ADP_C10H15N5O10P2 + oxaloacetate_C4H4O5  (cytoplasm)
   Genes: YALI0E34793g and YALI0D24431g